Text mining of the figure suggests these Homo sapiens genes: ADCY2, ADCY3, ADCY1, ADCY7, ADCY5, ADCY6, ADCY10, ADCY8, ADCY9, ADCY4

Caption: Overview of the core cell metabolic pathways. The energy source, ATP, is imperative for cell survival, proliferation, differentiation, and cell‐specific functions. ATP generation is derived from the intracellular processes, glycolysis, and cellular respiration. Glucose, a primary energy substrate, is imported into the cytosol, from the extracellular space and undergoes conversion into pyruvate via a series of chemical reactions collectively known as glycolysis obtaining a net of 2 ATP per mole of glucose. Pyruvate is converted into acetyl–CoA (Ac–CoA) in mitochondrial to enter the tricarboxylic acid (TCA) cycle, which drives the electron transfer chain (ETC) yielding a net production of 36 ATP molecules in a process called oxidative phosphorylation (OXPHOS). Notably, in certain cell types, such as cancer and endothelial cells, glycolysis‐derived pyruvate molecules are converted into lactate even when ample O2 is available, a phenomenon referred to as aerobic glycolysis. The glycolytic flux can also be directed through the pentose phosphate pathway (PPP) to generate NADPH, a cofactor for redox homeostasis and cellular respiration, as well as ribose‐5‐phosphate, a substrate for nucleotide synthesis. Furthermore, alternative macromolecules can feed into the TCA cycle besides pyruvate exhibited by conversion of fatty acids to acetyl–CoA via β‐oxidation and by conversion of glutamine to α‐ketoglutarate (α‐KG) via glutaminolysis. TCA cycle citrate may also be exported to the cytosol where it serves as a substrate for itaconic acid synthesis in M1 macrophages or may be converted to acetyl–CoA for fatty acid synthesis. Nucleocytoplasmic acetyl–CoA is additionally required as a substrate for histone acetylation (Ac) of chromatin histones, which impacts chromatin structure and gene transcription.
Paper: Biomaterial‐Based Metabolic Regulation in Regenerative Engineering. Chuying Ma, et al. Adv Sci (Weinh). 2019 Oct 2;6(19):1900819. PMC6774061, Figure 1
Pathway figure: Core cell metabolic pathways
